GSK876008
organism not stated, Comparative Toxicogenomics Database, MeSH C541335

Interactions in context:
- GSK876008 binds to and results in decreased activity of CRHR1 protein (PMID 19078950, 24867331)
